prostaglandin-endoperoxide synthase 2
KEGG ortholog K11987
Symbol: PTGS2, COX2
EC: 1.14.99.1

Reactions catalysed
  Prostaglandin H2 + Acceptor + H2O <=> Prostaglandin G2 + Reduced acceptor (R00073)
  Arachidonate + 2 Oxygen <=> Prostaglandin G2 (R01590)

Pathways
  Arachidonic acid metabolism (map00590)
  Metabolic pathways (map01100)
  NF-kappa B signaling pathway (map04064)
  Efferocytosis (map04148)
  VEGF signaling pathway (map04370)
  C-type lectin receptor signaling pathway (map04625)
  IL-17 signaling pathway (map04657)
  TNF signaling pathway (map04668)
  Retrograde endocannabinoid signaling (map04723)
  Serotonergic synapse (map04726)
  Ovarian steroidogenesis (map04913)
  Oxytocin signaling pathway (map04921)
  Regulation of lipolysis in adipocytes (map04923)
  Alzheimer disease (map05010)
  Pathways of neurodegeneration - multiple diseases (map05022)
  Leishmaniasis (map05140)
  Human cytomegalovirus infection (map05163)
  Human papillomavirus infection (map05165)
  Kaposi sarcoma-associated herpesvirus infection (map05167)
  Pathways in cancer (map05200)
  Chemical carcinogenesis - DNA adducts (map05204)
  MicroRNAs in cancer (map05206)
  Small cell lung cancer (map05222)

Diseases
  Esophageal cancer (H00017)
  Penile cancer (H00025)
  Cholangiocarcinoma (H00046)

Functional classification
  Enzymes > 1. Oxidoreductases > 1.14  Acting on paired donors, with incorporation or reduction of molecular oxygen > 1.14.99  Miscellaneous > 1.14.99.1  prostaglandin-endoperoxide synthase

Genes in model organisms
  Homo sapiens (human): PTGS2
  Mus musculus (house mouse): Ptgs2
  Rattus norvegicus (rat): Ptgs2
  Danio rerio (zebrafish): ptgs2a, ptgs2b

Cross-references
  GO: 0004666

References
  Jones DA et al. Molecular cloning of human prostaglandin endoperoxide synthase type II and demonstration of expression in response to cytokines. J Biol Chem 268:9049-54 (1993) PMID:8473346
  Kim SF et al. Inducible nitric oxide synthase binds, S-nitrosylates, and activates cyclooxygenase-2. Science 310:1966-70 (2005) doi:10.1126/science.1119407
